Pathway figure: Usage of lymphoma B-cell receptor (BCR) antigens for targeting lymphoma
Paper: Role of Specific B-Cell Receptor Antigens in Lymphomagenesis. Lorenz Thurner, et al. Front Oncol. 2020;10:604685. PMC7756126, Figure 5
Text mining of the figure suggests these Homo sapiens genes: BCR, ELL, SAMD14, CD28

Caption: Usage of lymphoma B-cell receptor (BCR) antigens for targeting lymphoma. (A) Forward targeting: Classical antibody therapy cannot differentiate between malignant and benign B cells. mAbs against B cell surface antigens such as CD20 bind to their target present on all B cells and activate complement, antibody-dependent cell-mediated cytotoxicity or direct cell death. The same is also true for antibodies against receptors with immunomodulatory functions. Independently of this, tumor cell death could also be induced antibody-independently by drugs that interfere with critical signaling pathways (such as ibrutinib, which interferes with BTK, a step in the BCR signaling pathway). Ag, antigen. (B) Reverse targeting: The BAR (BCR antigen for reverse targeting) concept is based on the highly specific interaction of a BCR found exclusively on malignant B cells with its highly specific target antigen; benign B cells do not possess this BCR. Synthetic conjugates of BCR antigen with a toxin (BAR toxin) bind exclusively to the malignant cells, are internalized and release the toxin that kills the cell. (C) CARs: Conventional CAR with CD19 scFv/CD28 4-1BB CD3ζ CAR backbone (left); the anti CD19 scFv was exchanged by the frequent BCR antigen of MCL resulting in the construct SAMD14/neurabin-I/CD28 4-1BB CD3ζ CAR backbone (middle) or combined with anti CD19 scFv (right).
